Glutathione S-transferase P (gene GSTP1, UniProt P09211, HMDBP00834, locus 11q13); also called GST class-pi, GSTP1-1

Organism: Homo sapiens
Type: enzyme
EC: 2.5.1.18
General function: Involved in glutathione transferase activity
Specific function: Conjugation of reduced glutathione to a wide number of exogenous and endogenous hydrophobic electrophiles. Regulates negatively CDK5 activity via p25/p35 translocation to prevent neurodegeneration.
Domains: GST_C (PF00043), GST_N (PF02798)

Reactions:
1-[3-(4-methoxyphenyl)oxiran-2-yl]-2-methylpropan-1-one = 2-amino-4-({1-[(carboxymethyl)-C-hydroxycarbonimidoyl]-2-{[1-hydroxy-1-(4-methoxyphenyl)-4-methyl-3-oxopentan-2-yl]sulfanyl}ethyl}-C-hydroxycarbonimidoyl)butanoic acid (predicted data)
1-[3-(4-methoxyphenyl)oxiran-2-yl]-2-methylpropan-1-one = 2-amino-4-({1-[(carboxymethyl)-C-hydroxycarbonimidoyl]-2-{[2-hydroxy-1-(4-methoxyphenyl)-4-methyl-3-oxopentyl]sulfanyl}ethyl}-C-hydroxycarbonimidoyl)butanoic acid (predicted data)
1-[3-(4-methoxyphenyl)oxiran-2-yl]propan-1-one = 2-amino-4-({1-[(carboxymethyl)-C-hydroxycarbonimidoyl]-2-{[2-hydroxy-1-(4-methoxyphenyl)-3-oxopentyl]sulfanyl}ethyl}-C-hydroxycarbonimidoyl)butanoic acid (predicted data)
1-[3-(4-methoxyphenyl)oxiran-2-yl]propan-1-one = 2-amino-4-({1-[(carboxymethyl)-C-hydroxycarbonimidoyl]-2-{[1-hydroxy-1-(4-methoxyphenyl)-3-oxopentan-2-yl]sulfanyl}ethyl}-C-hydroxycarbonimidoyl)butanoic acid (predicted data)
4-[(3,3-dimethyloxiran-2-yl)methyl]benzene-1,3-diol = 2-amino-4-({1-[(carboxymethyl)-C-hydroxycarbonimidoyl]-2-{[1-(2,4-dihydroxyphenyl)-3-hydroxy-3-methylbutan-2-yl]sulfanyl}ethyl}-C-hydroxycarbonimidoyl)butanoic acid (predicted data)
4-[(3,3-dimethyloxiran-2-yl)methyl]benzene-1,3-diol = 2-amino-4-({1-[(carboxymethyl)-C-hydroxycarbonimidoyl]-2-{[4-(2,4-dihydroxyphenyl)-3-hydroxy-2-methylbutan-2-yl]sulfanyl}ethyl}-C-hydroxycarbonimidoyl)butanoic acid (predicted data)
(2Z)-2-(hydroxymethyl)-3-phenylprop-2-enal = 2-amino-4-({1-[(carboxymethyl)-C-hydroxycarbonimidoyl]-2-{[2-(hydroxymethyl)-3-oxo-1-phenylpropyl]sulfanyl}ethyl}-C-hydroxycarbonimidoyl)butanoic acid (predicted data)
(2Z)-3-(3-hydroxyphenyl)-2-methylprop-2-enal = 2-amino-4-({1-[(carboxymethyl)-C-hydroxycarbonimidoyl]-2-{[1-(3-hydroxyphenyl)-2-methyl-3-oxopropyl]sulfanyl}ethyl}-C-hydroxycarbonimidoyl)butanoic acid (predicted data)
(2Z)-3-(4-hydroxyphenyl)-2-methylprop-2-enal = 2-amino-4-({1-[(carboxymethyl)-C-hydroxycarbonimidoyl]-2-{[1-(4-hydroxyphenyl)-2-methyl-3-oxopropyl]sulfanyl}ethyl}-C-hydroxycarbonimidoyl)butanoic acid (predicted data)
2-methyl-3-phenyloxirane-2-carbaldehyde = 2-amino-4-({1-[(carboxymethyl)-C-hydroxycarbonimidoyl]-2-[(2-hydroxy-2-methyl-3-oxo-1-phenylpropyl)sulfanyl]ethyl}-C-hydroxycarbonimidoyl)butanoic acid (predicted data)
2-methyl-3-phenyloxirane-2-carbaldehyde = 2-amino-4-({1-[(carboxymethyl)-C-hydroxycarbonimidoyl]-2-[(1-hydroxy-2-methyl-3-oxo-1-phenylpropan-2-yl)sulfanyl]ethyl}-C-hydroxycarbonimidoyl)butanoic acid (predicted data)
(2Z)-3-(2-hydroxyphenyl)-2-methylprop-2-enal = 2-amino-4-({1-[(carboxymethyl)-C-hydroxycarbonimidoyl]-2-{[1-(2-hydroxyphenyl)-2-methyl-3-oxopropyl]sulfanyl}ethyl}-C-hydroxycarbonimidoyl)butanoic acid (predicted data)
2-benzylprop-2-enal = 2-amino-4-({2-[(2-benzyl-3-oxopropyl)sulfanyl]-1-[(carboxymethyl)-C-hydroxycarbonimidoyl]ethyl}-C-hydroxycarbonimidoyl)butanoic acid (predicted data)
(2-methyl-3-phenyloxiran-2-yl)methanol = 2-amino-4-({1-[(carboxymethyl)-C-hydroxycarbonimidoyl]-2-[(2,3-dihydroxy-2-methyl-1-phenylpropyl)sulfanyl]ethyl}-C-hydroxycarbonimidoyl)butanoic acid (predicted data)
(2-methyl-3-phenyloxiran-2-yl)methanol = 2-amino-4-({1-[(carboxymethyl)-C-hydroxycarbonimidoyl]-2-[(1,3-dihydroxy-2-methyl-1-phenylpropan-2-yl)sulfanyl]ethyl}-C-hydroxycarbonimidoyl)butanoic acid (predicted data)
2-methyl-3-phenyloxirane-2-carboxylic acid = 2-amino-4-({2-[(2-carboxy-2-hydroxy-2-methyl-1-phenylethyl)sulfanyl]-1-[(carboxymethyl)-C-hydroxycarbonimidoyl]ethyl}-C-hydroxycarbonimidoyl)butanoic acid (predicted data)
2-methyl-3-phenyloxirane-2-carboxylic acid = 2-amino-4-({2-[(1-carboxy-2-hydroxy-1-methyl-2-phenylethyl)sulfanyl]-1-[(carboxymethyl)-C-hydroxycarbonimidoyl]ethyl}-C-hydroxycarbonimidoyl)butanoic acid (predicted data)
1-(2-methyl-3-phenyloxiran-2-yl)ethan-1-one = 2-amino-4-({1-[(carboxymethyl)-C-hydroxycarbonimidoyl]-2-[(2-hydroxy-2-methyl-3-oxo-1-phenylbutyl)sulfanyl]ethyl}-C-hydroxycarbonimidoyl)butanoic acid (predicted data)
1-(2-methyl-3-phenyloxiran-2-yl)ethan-1-one = 2-amino-4-({1-[(carboxymethyl)-C-hydroxycarbonimidoyl]-2-[(1-hydroxy-2-methyl-3-oxo-1-phenylbutan-2-yl)sulfanyl]ethyl}-C-hydroxycarbonimidoyl)butanoic acid (predicted data)
1-(3-phenyloxiran-2-yl)ethan-1-ol = 2-amino-4-({1-[(carboxymethyl)-C-hydroxycarbonimidoyl]-2-[(2,3-dihydroxy-1-phenylbutyl)sulfanyl]ethyl}-C-hydroxycarbonimidoyl)butanoic acid (predicted data)
1-(3-phenyloxiran-2-yl)ethan-1-ol = 2-amino-4-({1-[(carboxymethyl)-C-hydroxycarbonimidoyl]-2-[(1,3-dihydroxy-1-phenylbutan-2-yl)sulfanyl]ethyl}-C-hydroxycarbonimidoyl)butanoic acid (predicted data)
1-(3-phenyloxiran-2-yl)ethan-1-one = 2-amino-4-({1-[(carboxymethyl)-C-hydroxycarbonimidoyl]-2-[(2-hydroxy-3-oxo-1-phenylbutyl)sulfanyl]ethyl}-C-hydroxycarbonimidoyl)butanoic acid (predicted data)
1-(3-phenyloxiran-2-yl)ethan-1-one = 2-amino-4-({1-[(carboxymethyl)-C-hydroxycarbonimidoyl]-2-[(1-hydroxy-3-oxo-1-phenylbutan-2-yl)sulfanyl]ethyl}-C-hydroxycarbonimidoyl)butanoic acid (predicted data)
(1E)-5-phenyl-1-(3-phenyloxiran-2-yl)pent-1-en-3-one = 2-amino-4-({1-[(carboxymethyl)-C-hydroxycarbonimidoyl]-2-[(2-hydroxy-5-oxo-1,7-diphenylhept-3-en-1-yl)sulfanyl]ethyl}-C-hydroxycarbonimidoyl)butanoic acid (predicted data)
(1E)-5-phenyl-1-(3-phenyloxiran-2-yl)pent-1-en-3-one = 2-amino-4-({1-[(carboxymethyl)-C-hydroxycarbonimidoyl]-2-[(1-hydroxy-5-oxo-1,7-diphenylhept-3-en-2-yl)sulfanyl]ethyl}-C-hydroxycarbonimidoyl)butanoic acid (predicted data)
3-phenyl-1-{3-[(E)-2-phenylethenyl]oxiran-2-yl}propan-1-one = 2-amino-4-({1-[(carboxymethyl)-C-hydroxycarbonimidoyl]-2-[(4-hydroxy-5-oxo-1,7-diphenylhept-1-en-3-yl)sulfanyl]ethyl}-C-hydroxycarbonimidoyl)butanoic acid (predicted data)
3-phenyl-1-{3-[(E)-2-phenylethenyl]oxiran-2-yl}propan-1-one = 2-amino-4-({1-[(carboxymethyl)-C-hydroxycarbonimidoyl]-2-{[(1E)-3-hydroxy-5-oxo-1,7-diphenylhept-1-en-4-yl]sulfanyl}ethyl}-C-hydroxycarbonimidoyl)butanoic acid (predicted data)
1-phenyl-5-(3-phenyloxiran-2-yl)pentan-3-one = 2-amino-4-({1-[(carboxymethyl)-C-hydroxycarbonimidoyl]-2-[(2-hydroxy-5-oxo-1,7-diphenylheptyl)sulfanyl]ethyl}-C-hydroxycarbonimidoyl)butanoic acid (predicted data)
1-phenyl-5-(3-phenyloxiran-2-yl)pentan-3-one = 2-amino-4-({1-[(carboxymethyl)-C-hydroxycarbonimidoyl]-2-[(1-hydroxy-5-oxo-1,7-diphenylheptan-2-yl)sulfanyl]ethyl}-C-hydroxycarbonimidoyl)butanoic acid (predicted data)
3-(2-hydroxyphenyl)prop-2-enal = 2-amino-4-({1-[(carboxymethyl)-C-hydroxycarbonimidoyl]-2-{[1-(2-hydroxyphenyl)-3-oxopropyl]sulfanyl}ethyl}-C-hydroxycarbonimidoyl)butanoic acid (predicted data)
3-(2,3-dihydroxyphenyl)prop-2-enal = 2-amino-4-({1-[(carboxymethyl)-C-hydroxycarbonimidoyl]-2-{[1-(2,3-dihydroxyphenyl)-3-oxopropyl]sulfanyl}ethyl}-C-hydroxycarbonimidoyl)butanoic acid (predicted data)
3-(2,5-dihydroxyphenyl)prop-2-enal = 2-amino-4-({1-[(carboxymethyl)-C-hydroxycarbonimidoyl]-2-{[1-(2,5-dihydroxyphenyl)-3-oxopropyl]sulfanyl}ethyl}-C-hydroxycarbonimidoyl)butanoic acid (predicted data)
3-(2-hydroxyphenyl)oxirane-2-carbaldehyde = 2-amino-4-({1-[(carboxymethyl)-C-hydroxycarbonimidoyl]-2-{[1-hydroxy-1-(2-hydroxyphenyl)-3-oxopropan-2-yl]sulfanyl}ethyl}-C-hydroxycarbonimidoyl)butanoic acid (predicted data)
3-(2-hydroxyphenyl)oxirane-2-carbaldehyde = 2-amino-4-({1-[(carboxymethyl)-C-hydroxycarbonimidoyl]-2-{[2-hydroxy-1-(2-hydroxyphenyl)-3-oxopropyl]sulfanyl}ethyl}-C-hydroxycarbonimidoyl)butanoic acid (predicted data)
2-[3-(hydroxymethyl)oxiran-2-yl]phenol = 2-amino-4-({1-[(carboxymethyl)-C-hydroxycarbonimidoyl]-2-{[1,3-dihydroxy-1-(2-hydroxyphenyl)propan-2-yl]sulfanyl}ethyl}-C-hydroxycarbonimidoyl)butanoic acid (predicted data)
2-[3-(hydroxymethyl)oxiran-2-yl]phenol = 2-amino-4-({1-[(carboxymethyl)-C-hydroxycarbonimidoyl]-2-{[2,3-dihydroxy-1-(2-hydroxyphenyl)propyl]sulfanyl}ethyl}-C-hydroxycarbonimidoyl)butanoic acid (predicted data)
3-(2-hydroxyphenyl)oxirane-2-carboxylic acid = 2-amino-4-[(2-{[1-carboxy-2-hydroxy-2-(2-hydroxyphenyl)ethyl]sulfanyl}-1-[(carboxymethyl)-C-hydroxycarbonimidoyl]ethyl)-C-hydroxycarbonimidoyl]butanoic acid (predicted data)
3-(2-hydroxyphenyl)oxirane-2-carboxylic acid = 2-amino-4-[(2-{[2-carboxy-2-hydroxy-1-(2-hydroxyphenyl)ethyl]sulfanyl}-1-[(carboxymethyl)-C-hydroxycarbonimidoyl]ethyl)-C-hydroxycarbonimidoyl]butanoic acid (predicted data)
3-phenyl-1-[3-(2-phenylethyl)oxiran-2-yl]propan-1-one = 2-amino-4-({1-[(carboxymethyl)-C-hydroxycarbonimidoyl]-2-[(4-hydroxy-5-oxo-1,7-diphenylheptan-3-yl)sulfanyl]ethyl}-C-hydroxycarbonimidoyl)butanoic acid (predicted data)
3-phenyl-1-[3-(2-phenylethyl)oxiran-2-yl]propan-1-one = 2-amino-4-({1-[(carboxymethyl)-C-hydroxycarbonimidoyl]-2-[(3-hydroxy-5-oxo-1,7-diphenylheptan-4-yl)sulfanyl]ethyl}-C-hydroxycarbonimidoyl)butanoic acid (predicted data)
2-methoxy-4-[(oxiran-2-yl)methyl]phenol = 2-amino-4-({1-[(carboxymethyl)-C-hydroxycarbonimidoyl]-2-{[1-hydroxy-3-(4-hydroxy-3-methoxyphenyl)propan-2-yl]sulfanyl}ethyl}-C-hydroxycarbonimidoyl)butanoic acid (predicted data)
(2Z)-2-hydroxy-3-phenylprop-2-enal = 2-amino-4-({1-[(carboxymethyl)-C-hydroxycarbonimidoyl]-2-[(2-hydroxy-3-oxo-1-phenylpropyl)sulfanyl]ethyl}-C-hydroxycarbonimidoyl)butanoic acid (predicted data)
p-Coumaraldehyde = 2-amino-4-({1-[(carboxymethyl)-C-hydroxycarbonimidoyl]-2-{[1-(4-hydroxyphenyl)-3-oxopropyl]sulfanyl}ethyl}-C-hydroxycarbonimidoyl)butanoic acid (predicted data)
(2E)-3-(3-hydroxyphenyl)prop-2-enal = 2-amino-4-({1-[(carboxymethyl)-C-hydroxycarbonimidoyl]-2-{[1-(3-hydroxyphenyl)-3-oxopropyl]sulfanyl}ethyl}-C-hydroxycarbonimidoyl)butanoic acid (predicted data)
3-phenyloxirane-2-carbaldehyde = 2-amino-4-({1-[(carboxymethyl)-C-hydroxycarbonimidoyl]-2-[(1-hydroxy-3-oxo-1-phenylpropan-2-yl)sulfanyl]ethyl}-C-hydroxycarbonimidoyl)butanoic acid (predicted data)
(3-phenyloxiran-2-yl)methanol = 2-amino-4-({1-[(carboxymethyl)-C-hydroxycarbonimidoyl]-2-[(2,3-dihydroxy-1-phenylpropyl)sulfanyl]ethyl}-C-hydroxycarbonimidoyl)butanoic acid (predicted data)
(3-phenyloxiran-2-yl)methanol = 2-amino-4-({1-[(carboxymethyl)-C-hydroxycarbonimidoyl]-2-[(1,3-dihydroxy-1-phenylpropan-2-yl)sulfanyl]ethyl}-C-hydroxycarbonimidoyl)butanoic acid (predicted data)
3-phenyloxirane-2-carboxylic acid = 2-amino-4-({2-[(2-carboxy-2-hydroxy-1-phenylethyl)sulfanyl]-1-[(carboxymethyl)-C-hydroxycarbonimidoyl]ethyl}-C-hydroxycarbonimidoyl)butanoic acid (predicted data)
3-phenyloxirane-2-carboxylic acid = 2-amino-4-({2-[(1-carboxy-2-hydroxy-2-phenylethyl)sulfanyl]-1-[(carboxymethyl)-C-hydroxycarbonimidoyl]ethyl}-C-hydroxycarbonimidoyl)butanoic acid (predicted data)
2-phenyl-2-(2-phenylethyl)oxirane = 2-amino-4-({1-[(carboxymethyl)-C-hydroxycarbonimidoyl]-2-[(1-hydroxy-2,4-diphenylbutan-2-yl)sulfanyl]ethyl}-C-hydroxycarbonimidoyl)butanoic acid (predicted data)
2-(4-methoxybenzoyl)-3-phenyloxirane = 2-amino-4-({1-[(carboxymethyl)-C-hydroxycarbonimidoyl]-2-{[2-hydroxy-3-(4-methoxyphenyl)-3-oxo-1-phenylpropyl]sulfanyl}ethyl}-C-hydroxycarbonimidoyl)butanoic acid (predicted data)
2-(4-methoxybenzoyl)-3-phenyloxirane = 2-amino-4-({1-[(carboxymethyl)-C-hydroxycarbonimidoyl]-2-{[1-hydroxy-3-(4-methoxyphenyl)-3-oxo-1-phenylpropan-2-yl]sulfanyl}ethyl}-C-hydroxycarbonimidoyl)butanoic acid (predicted data)
3-(4-methoxyphenyl)prop-2-enal = 2-amino-4-({1-[(carboxymethyl)-C-hydroxycarbonimidoyl]-2-{[1-(4-methoxyphenyl)-3-oxopropyl]sulfanyl}ethyl}-C-hydroxycarbonimidoyl)butanoic acid (predicted data)
[3-(4-methoxyphenyl)oxiran-2-yl]methanol = 2-amino-4-({1-[(carboxymethyl)-C-hydroxycarbonimidoyl]-2-{[1,3-dihydroxy-1-(4-methoxyphenyl)propan-2-yl]sulfanyl}ethyl}-C-hydroxycarbonimidoyl)butanoic acid (predicted data)
[3-(4-methoxyphenyl)oxiran-2-yl]methanol = 2-amino-4-({1-[(carboxymethyl)-C-hydroxycarbonimidoyl]-2-{[2,3-dihydroxy-1-(4-methoxyphenyl)propyl]sulfanyl}ethyl}-C-hydroxycarbonimidoyl)butanoic acid (predicted data)
(2Z)-2-hydroxy-3-(4-methoxyphenyl)prop-2-enal = 2-amino-4-({1-[(carboxymethyl)-C-hydroxycarbonimidoyl]-2-{[2-hydroxy-1-(4-methoxyphenyl)-3-oxopropyl]sulfanyl}ethyl}-C-hydroxycarbonimidoyl)butanoic acid (predicted data)
3-(2-hydroxy-4-methoxyphenyl)prop-2-enal = 2-amino-4-({1-[(carboxymethyl)-C-hydroxycarbonimidoyl]-2-{[1-(2-hydroxy-4-methoxyphenyl)-3-oxopropyl]sulfanyl}ethyl}-C-hydroxycarbonimidoyl)butanoic acid (predicted data)
3-(4-methoxyphenyl)oxirane-2-carbaldehyde = 2-amino-4-({1-[(carboxymethyl)-C-hydroxycarbonimidoyl]-2-{[1-hydroxy-1-(4-methoxyphenyl)-3-oxopropan-2-yl]sulfanyl}ethyl}-C-hydroxycarbonimidoyl)butanoic acid (predicted data)
1-[3-(4-hydroxy-3-methoxyphenyl)oxiran-2-yl]ethan-1-one = 2-amino-4-({1-[(carboxymethyl)-C-hydroxycarbonimidoyl]-2-{[1-hydroxy-1-(4-hydroxy-3-methoxyphenyl)-3-oxobutan-2-yl]sulfanyl}ethyl}-C-hydroxycarbonimidoyl)butanoic acid (predicted data)
1-[3-(4-hydroxy-3-methoxyphenyl)oxiran-2-yl]ethan-1-one = 2-amino-4-({1-[(carboxymethyl)-C-hydroxycarbonimidoyl]-2-{[2-hydroxy-1-(4-hydroxy-3-methoxyphenyl)-3-oxobutyl]sulfanyl}ethyl}-C-hydroxycarbonimidoyl)butanoic acid (predicted data)
6-(3-methoxyoxiran-2-yl)-7-methyl-2H-chromen-2-one = 2-amino-4-({1-[(carboxymethyl)-C-hydroxycarbonimidoyl]-2-{[2-hydroxy-2-methoxy-1-(7-methyl-2-oxo-2H-chromen-6-yl)ethyl]sulfanyl}ethyl}-C-hydroxycarbonimidoyl)butanoic acid (predicted data)
4-[3-(4-hydroxy-3-methoxyphenyl)oxiran-2-yl]-2-methoxyphenol = 2-amino-4-({1-[(carboxymethyl)-C-hydroxycarbonimidoyl]-2-{[2-hydroxy-1,2-bis(4-hydroxy-3-methoxyphenyl)ethyl]sulfanyl}ethyl}-C-hydroxycarbonimidoyl)butanoic acid (predicted data)
5-{[6-hydroxy-3-methyl-6-(2-methyloxiran-2-yl)hex-2-en-1-yl]oxy}-7-methoxy-2H-chromen-2-one = 2-amino-4-({1-[(carboxymethyl)-C-hydroxycarbonimidoyl]-2-({1,3-dihydroxy-8-[(7-methoxy-2-oxo-2H-chromen-5-yl)oxy]-2,6-dimethyloct-6-en-2-yl}sulfanyl)ethyl}-C-hydroxycarbonimidoyl)butanoic acid (predicted data)
5-(3-{4-hydroxy-3-[(1E)-3-methylbuta-1,3-dien-1-yl]phenyl}oxiran-2-yl)benzene-1,3-diol = 2-amino-4-({1-[(carboxymethyl)-C-hydroxycarbonimidoyl]-2-{[2-(3,5-dihydroxyphenyl)-2-hydroxy-1-{4-hydroxy-3-[(1E)-3-methylbuta-1,3-dien-1-yl]phenyl}ethyl]sulfanyl}ethyl}-C-hydroxycarbonimidoyl)butanoic acid (predicted data)
3-(3-hydroxy-4-methoxyphenyl)oxirane-2-carboxylic acid = 2-amino-4-[(2-{[1-carboxy-2-hydroxy-2-(3-hydroxy-4-methoxyphenyl)ethyl]sulfanyl}-1-[(carboxymethyl)-C-hydroxycarbonimidoyl]ethyl)-C-hydroxycarbonimidoyl]butanoic acid (predicted data)
3-(3-hydroxy-4-methoxyphenyl)oxirane-2-carboxylic acid = 2-amino-4-[(2-{[2-carboxy-2-hydroxy-1-(3-hydroxy-4-methoxyphenyl)ethyl]sulfanyl}-1-[(carboxymethyl)-C-hydroxycarbonimidoyl]ethyl)-C-hydroxycarbonimidoyl]butanoic acid (predicted data)
3-(3-hydroxyphenyl)oxirane-2-carboxylic acid = 2-amino-4-[(2-{[2-carboxy-2-hydroxy-1-(3-hydroxyphenyl)ethyl]sulfanyl}-1-[(carboxymethyl)-C-hydroxycarbonimidoyl]ethyl)-C-hydroxycarbonimidoyl]butanoic acid (predicted data)
3-(3-hydroxyphenyl)oxirane-2-carboxylic acid = 2-amino-4-[(2-{[1-carboxy-2-hydroxy-2-(3-hydroxyphenyl)ethyl]sulfanyl}-1-[(carboxymethyl)-C-hydroxycarbonimidoyl]ethyl)-C-hydroxycarbonimidoyl]butanoic acid (predicted data)
2-benzoyl-3-phenyloxirane = 2-amino-4-({1-[(carboxymethyl)-C-hydroxycarbonimidoyl]-2-[(2-hydroxy-3-oxo-1,3-diphenylpropyl)sulfanyl]ethyl}-C-hydroxycarbonimidoyl)butanoic acid (predicted data)
2-benzoyl-3-phenyloxirane = 2-amino-4-({1-[(carboxymethyl)-C-hydroxycarbonimidoyl]-2-[(1-hydroxy-3-oxo-1,3-diphenylpropan-2-yl)sulfanyl]ethyl}-C-hydroxycarbonimidoyl)butanoic acid (predicted data)
4-[3-(hydroxymethyl)oxiran-2-yl]phenol = 2-amino-4-({1-[(carboxymethyl)-C-hydroxycarbonimidoyl]-2-{[2,3-dihydroxy-1-(4-hydroxyphenyl)propyl]sulfanyl}ethyl}-C-hydroxycarbonimidoyl)butanoic acid (predicted data)
4-[3-(hydroxymethyl)oxiran-2-yl]phenol = 2-amino-4-({1-[(carboxymethyl)-C-hydroxycarbonimidoyl]-2-{[1,3-dihydroxy-1-(4-hydroxyphenyl)propan-2-yl]sulfanyl}ethyl}-C-hydroxycarbonimidoyl)butanoic acid (predicted data)
(2E)-3-(3,4-dihydroxyphenyl)prop-2-enal = 2-amino-4-({1-[(carboxymethyl)-C-hydroxycarbonimidoyl]-2-{[1-(3,4-dihydroxyphenyl)-3-oxopropyl]sulfanyl}ethyl}-C-hydroxycarbonimidoyl)butanoic acid (predicted data)
3-(4-hydroxyphenyl)oxirane-2-carbaldehyde = 2-amino-4-({1-[(carboxymethyl)-C-hydroxycarbonimidoyl]-2-{[2-hydroxy-1-(4-hydroxyphenyl)-3-oxopropyl]sulfanyl}ethyl}-C-hydroxycarbonimidoyl)butanoic acid (predicted data)
3-(4-hydroxyphenyl)oxirane-2-carbaldehyde = 2-amino-4-({1-[(carboxymethyl)-C-hydroxycarbonimidoyl]-2-{[1-hydroxy-1-(4-hydroxyphenyl)-3-oxopropan-2-yl]sulfanyl}ethyl}-C-hydroxycarbonimidoyl)butanoic acid (predicted data)
3-(2,3,4-trimethoxyphenyl)oxirane-2-carboxylic acid = 2-amino-4-[(2-{[1-carboxy-2-hydroxy-2-(2,3,4-trimethoxyphenyl)ethyl]sulfanyl}-1-[(carboxymethyl)-C-hydroxycarbonimidoyl]ethyl)-C-hydroxycarbonimidoyl]butanoic acid (predicted data)
3-(2,3,4-trimethoxyphenyl)oxirane-2-carboxylic acid = 2-amino-4-[(2-{[2-carboxy-2-hydroxy-1-(2,3,4-trimethoxyphenyl)ethyl]sulfanyl}-1-[(carboxymethyl)-C-hydroxycarbonimidoyl]ethyl)-C-hydroxycarbonimidoyl]butanoic acid (predicted data)
4-[2,3-diethyl-3-(4-hydroxyphenyl)oxiran-2-yl]phenol = 2-amino-4-({1-[(carboxymethyl)-C-hydroxycarbonimidoyl]-2-{[4-hydroxy-3,4-bis(4-hydroxyphenyl)hexan-3-yl]sulfanyl}ethyl}-C-hydroxycarbonimidoyl)butanoic acid (predicted data)
4-(4-chloro-1,2-diphenylbut-1-en-1-yl)phenol = 2-amino-4-({1-[(carboxymethyl)-C-hydroxycarbonimidoyl]-2-{[4-(4-hydroxyphenyl)-3,4-diphenylbut-3-en-1-yl]sulfanyl}ethyl}-C-hydroxycarbonimidoyl)butanoic acid (predicted data)
2-[4-(4-chloro-1,2-diphenylbut-1-en-1-yl)phenoxy]acetaldehyde = 2-amino-4-({1-[(carboxymethyl)-C-hydroxycarbonimidoyl]-2-({4-[4-(2-oxoethoxy)phenyl]-3,4-diphenylbut-3-en-1-yl}sulfanyl)ethyl}-C-hydroxycarbonimidoyl)butanoic acid (predicted data)
(1S,16R)-5,7,10,11-tetrahydroxy-8,8,10,12,16-pentamethyl-3-[1-(2-methyl-1,3-thiazol-4-yl)prop-1-en-2-yl]-17-oxa-4-azabicyclo[14.1.0]heptadec-4-en-9-one = 2-amino-4-({1-[(carboxymethyl)-C-hydroxycarbonimidoyl]-2-({4,10,11,14,16-pentahydroxy-5,9,11,13,13-pentamethyl-2-[1-(2-methyl-1,3-thiazol-4-yl)prop-1-en-2-yl]-12-oxo-1-azacyclohexadec-1(16)-en-5-yl}sulfanyl)ethyl}-C-hydroxycarbonimidoyl)butanoic acid (predicted data)
2-[(3,3-dimethyloxiran-2-yl)methyl]benzene-1,3-diol = 2-amino-4-({1-[(carboxymethyl)-C-hydroxycarbonimidoyl]-2-{[4-(2,6-dihydroxyphenyl)-3-hydroxy-2-methylbutan-2-yl]sulfanyl}ethyl}-C-hydroxycarbonimidoyl)butanoic acid (predicted data)
2-[(3,3-dimethyloxiran-2-yl)methyl]benzene-1,3-diol = 2-amino-4-({1-[(carboxymethyl)-C-hydroxycarbonimidoyl]-2-{[1-(2,6-dihydroxyphenyl)-3-hydroxy-3-methylbutan-2-yl]sulfanyl}ethyl}-C-hydroxycarbonimidoyl)butanoic acid (predicted data)
(2-pentyl-3-phenyloxiran-2-yl)methanol = 2-amino-4-({1-[(carboxymethyl)-C-hydroxycarbonimidoyl]-2-[(2,3-dihydroxy-2-pentyl-1-phenylpropyl)sulfanyl]ethyl}-C-hydroxycarbonimidoyl)butanoic acid (predicted data)
(2-pentyl-3-phenyloxiran-2-yl)methanol = 2-amino-4-({1-[(carboxymethyl)-C-hydroxycarbonimidoyl]-2-[(1,3-dihydroxy-2-pentyl-1-phenylpropan-2-yl)sulfanyl]ethyl}-C-hydroxycarbonimidoyl)butanoic acid (predicted data)
3-(4-hydroxy-3-methoxyphenyl)oxirane-2-carboxylic acid = 2-amino-4-[(2-{[1-carboxy-2-hydroxy-2-(4-hydroxy-3-methoxyphenyl)ethyl]sulfanyl}-1-[(carboxymethyl)-C-hydroxycarbonimidoyl]ethyl)-C-hydroxycarbonimidoyl]butanoic acid (predicted data)
3-(4-hydroxy-3-methoxyphenyl)oxirane-2-carboxylic acid = 2-amino-4-[(2-{[2-carboxy-2-hydroxy-1-(4-hydroxy-3-methoxyphenyl)ethyl]sulfanyl}-1-[(carboxymethyl)-C-hydroxycarbonimidoyl]ethyl)-C-hydroxycarbonimidoyl]butanoic acid (predicted data)
RX+Glutathione = HX+R-S-glutathione (experimental data)
RX+Glutathione = Halide + R-S-Glutathione (experimental data; R03522)
Naphthalene epoxide + Glutathione = (1R)-Hydroxy-(2R)-glutathionyl-1,2-dihydronaphthalene (experimental data; R07002)
(1S,2R)-Naphthalene 1,2-oxide + Glutathione = (1R)-Glutathionyl-(2R)-hydroxy-1,2-dihydronaphthalene (experimental data; R07003)
(1S,2R)-Naphthalene 1,2-oxide + Glutathione = (1S)-Hydroxy-(2S)-glutathionyl-1,2-dihydronaphthalene (experimental data; R07004)
1-Nitronaphthalene-7,8-oxide + Glutathione = 1-Nitro-7-hydroxy-8-glutathionyl-7,8-dihydronaphthalene (experimental data; R07023)
1-Nitronaphthalene-7,8-oxide + Glutathione = 1-Nitro-7-glutathionyl-8-hydroxy-7,8-dihydronaphthalene (experimental data; R07024)
1-Nitronaphthalene-5,6-oxide + Glutathione = 1-Nitro-5-hydroxy-6-glutathionyl-5,6-dihydronaphthalene (experimental data; R07025)
1-Nitronaphthalene-5,6-oxide + Glutathione = 1-Nitro-5-glutathionyl-6-hydroxy-5,6-dihydronaphthalene (experimental data; R07026)
Bromobenzene-3,4-oxide + Glutathione = 3,4-Dihydro-3-hydroxy-4-S-glutathionyl bromobenzene (experimental data; R07069)
Bromobenzene-2,3-oxide + Glutathione = 2,3-Dihydro-2-S-glutathionyl-3-hydroxy bromobenzene (experimental data; R07070)
Benzo[a]pyrene-4,5-oxide + Glutathione = 4,5-Dihydro-4-hydroxy-5-S-glutathionyl-benzo[a]pyrene (experimental data; R07083)
reaction R07084 (experimental data)
2,2-Dichloroacetaldehyde + Glutathione = S-(2,2-Dichloro-1-hydroxy)ethyl glutathione (experimental data; R07091)
reaction R07092 (experimental data)
reaction R07093 (experimental data)
reaction R07094 (experimental data)
reaction R07100 (experimental data)
reaction R07113 (experimental data)
reaction R07116 (experimental data)
reaction R08280 (experimental data)
2,3-Epoxyaflatoxin B1 + Glutathione = Aflatoxin B1exo-8,9-epoxide-GSH (experimental data; R09409)
3-(4-hydroxyphenyl)oxirane-2-carboxylic acid = 2-amino-4-[(2-{[2-carboxy-2-hydroxy-1-(4-hydroxyphenyl)ethyl]sulfanyl}-1-[(carboxymethyl)-C-hydroxycarbonimidoyl]ethyl)-C-hydroxycarbonimidoyl]butanoic acid (predicted data)
3-(4-hydroxyphenyl)oxirane-2-carboxylic acid = 2-amino-4-[(2-{[1-carboxy-2-hydroxy-2-(4-hydroxyphenyl)ethyl]sulfanyl}-1-[(carboxymethyl)-C-hydroxycarbonimidoyl]ethyl)-C-hydroxycarbonimidoyl]butanoic acid (predicted data)
5-[3-(4-hydroxyphenyl)oxiran-2-yl]benzene-1,3-diol = 2-amino-4-({1-[(carboxymethyl)-C-hydroxycarbonimidoyl]-2-{[2-(3,5-dihydroxyphenyl)-2-hydroxy-1-(4-hydroxyphenyl)ethyl]sulfanyl}ethyl}-C-hydroxycarbonimidoyl)butanoic acid (predicted data)
5-[3-(4-hydroxyphenyl)oxiran-2-yl]benzene-1,3-diol = 2-amino-4-({1-[(carboxymethyl)-C-hydroxycarbonimidoyl]-2-{[1-(3,5-dihydroxyphenyl)-2-hydroxy-2-(4-hydroxyphenyl)ethyl]sulfanyl}ethyl}-C-hydroxycarbonimidoyl)butanoic acid (predicted data)
3-(6,7-dimethoxy-2H-1,3-benzodioxol-5-yl)prop-2-enal = 2-amino-4-({1-[(carboxymethyl)-C-hydroxycarbonimidoyl]-2-{[1-(6,7-dimethoxy-2H-1,3-benzodioxol-5-yl)-3-oxopropyl]sulfanyl}ethyl}-C-hydroxycarbonimidoyl)butanoic acid (predicted data)
3-(4,5-dihydroxy-2,3-dimethoxyphenyl)prop-2-enal = 2-amino-4-({1-[(carboxymethyl)-C-hydroxycarbonimidoyl]-2-{[1-(4,5-dihydroxy-2,3-dimethoxyphenyl)-3-oxopropyl]sulfanyl}ethyl}-C-hydroxycarbonimidoyl)butanoic acid (predicted data)
dimethyloxirane-2-carboxylic acid = 2-amino-4-({2-[(1-carboxy-1-hydroxy-2-methylpropan-2-yl)sulfanyl]-1-[(carboxymethyl)-C-hydroxycarbonimidoyl]ethyl}-C-hydroxycarbonimidoyl)butanoic acid (predicted data)
6-(3-acetyloxiran-2-yl)-7-methoxy-2H-chromen-2-one = 2-amino-4-({1-[(carboxymethyl)-C-hydroxycarbonimidoyl]-2-{[1-hydroxy-1-(7-methoxy-2-oxo-2H-chromen-6-yl)-3-oxobutan-2-yl]sulfanyl}ethyl}-C-hydroxycarbonimidoyl)butanoic acid (predicted data)
6-(3-acetyloxiran-2-yl)-7-methoxy-2H-chromen-2-one = 2-amino-4-({1-[(carboxymethyl)-C-hydroxycarbonimidoyl]-2-{[2-hydroxy-1-(7-methoxy-2-oxo-2H-chromen-6-yl)-3-oxobutyl]sulfanyl}ethyl}-C-hydroxycarbonimidoyl)butanoic acid (predicted data)
2,3-dimethyloxirane-2-carboxylic acid = 2-amino-4-({2-[(1-carboxy-2-hydroxy-1-methylpropyl)sulfanyl]-1-[(carboxymethyl)-C-hydroxycarbonimidoyl]ethyl}-C-hydroxycarbonimidoyl)butanoic acid (predicted data)
(R)-Oxypeucedanin = 2-amino-4-({1-[(carboxymethyl)-C-hydroxycarbonimidoyl]-2-{[3-hydroxy-3-methyl-1-({7-oxo-7H-furo[3,2-g]chromen-4-yl}oxy)butan-2-yl]sulfanyl}ethyl}-C-hydroxycarbonimidoyl)butanoic acid (predicted data)
(R)-Oxypeucedanin = 2-amino-4-({1-[(carboxymethyl)-C-hydroxycarbonimidoyl]-2-{[3-hydroxy-2-methyl-4-({7-oxo-7H-furo[3,2-g]chromen-4-yl}oxy)butan-2-yl]sulfanyl}ethyl}-C-hydroxycarbonimidoyl)butanoic acid (predicted data)
3,3-dimethyloxirane-2-carbaldehyde = 2-amino-4-({1-[(carboxymethyl)-C-hydroxycarbonimidoyl]-2-[(3-hydroxy-3-methyl-1-oxobutan-2-yl)sulfanyl]ethyl}-C-hydroxycarbonimidoyl)butanoic acid (predicted data)
3,3-dimethyloxirane-2-carbaldehyde = 2-amino-4-({1-[(carboxymethyl)-C-hydroxycarbonimidoyl]-2-[(3-hydroxy-2-methyl-4-oxobutan-2-yl)sulfanyl]ethyl}-C-hydroxycarbonimidoyl)butanoic acid (predicted data)
3-(3-ethyloxiran-2-yl)-1H-isochromen-1-one = 2-amino-4-({1-[(carboxymethyl)-C-hydroxycarbonimidoyl]-2-{[2-hydroxy-1-(1-oxo-1H-isochromen-3-yl)butyl]sulfanyl}ethyl}-C-hydroxycarbonimidoyl)butanoic acid (predicted data)
3-(3-ethyloxiran-2-yl)-1H-isochromen-1-one = 2-amino-4-({1-[(carboxymethyl)-C-hydroxycarbonimidoyl]-2-{[1-hydroxy-1-(1-oxo-1H-isochromen-3-yl)butan-2-yl]sulfanyl}ethyl}-C-hydroxycarbonimidoyl)butanoic acid (predicted data)
3-methoxy-4-[(3-phenyloxiran-2-yl)methyl]phenol = 2-amino-4-({1-[(carboxymethyl)-C-hydroxycarbonimidoyl]-2-{[2-hydroxy-3-(4-hydroxy-2-methoxyphenyl)-1-phenylpropyl]sulfanyl}ethyl}-C-hydroxycarbonimidoyl)butanoic acid (predicted data)
3-methoxy-4-[(3-phenyloxiran-2-yl)methyl]phenol = 2-amino-4-({1-[(carboxymethyl)-C-hydroxycarbonimidoyl]-2-{[1-hydroxy-3-(4-hydroxy-2-methoxyphenyl)-1-phenylpropan-2-yl]sulfanyl}ethyl}-C-hydroxycarbonimidoyl)butanoic acid (predicted data)
2-(3,5-dimethoxyphenyl)-3-phenyloxirane = 2-amino-4-({1-[(carboxymethyl)-C-hydroxycarbonimidoyl]-2-{[2-(3,5-dimethoxyphenyl)-2-hydroxy-1-phenylethyl]sulfanyl}ethyl}-C-hydroxycarbonimidoyl)butanoic acid (predicted data)
2-(3,5-dimethoxyphenyl)-3-phenyloxirane = 2-amino-4-({1-[(carboxymethyl)-C-hydroxycarbonimidoyl]-2-{[1-(3,5-dimethoxyphenyl)-2-hydroxy-2-phenylethyl]sulfanyl}ethyl}-C-hydroxycarbonimidoyl)butanoic acid (predicted data)
methyl (2Z)-2-hydroxy-3-(4-methoxyphenyl)prop-2-enoate = 2-amino-4-({1-[(carboxymethyl)-C-hydroxycarbonimidoyl]-2-{[2-hydroxy-3-methoxy-1-(4-methoxyphenyl)-3-oxopropyl]sulfanyl}ethyl}-C-hydroxycarbonimidoyl)butanoic acid (predicted data)
methyl 3-(4-methoxyphenyl)oxirane-2-carboxylate = 2-amino-4-({1-[(carboxymethyl)-C-hydroxycarbonimidoyl]-2-{[1-hydroxy-3-methoxy-1-(4-methoxyphenyl)-3-oxopropan-2-yl]sulfanyl}ethyl}-C-hydroxycarbonimidoyl)butanoic acid (predicted data)
3-(4-methoxyphenyl)oxirane-2-carboxylic acid = 2-amino-4-[(2-{[2-carboxy-2-hydroxy-1-(4-methoxyphenyl)ethyl]sulfanyl}-1-[(carboxymethyl)-C-hydroxycarbonimidoyl]ethyl)-C-hydroxycarbonimidoyl]butanoic acid (predicted data)
3-(4-methoxyphenyl)oxirane-2-carboxylic acid = 2-amino-4-[(2-{[1-carboxy-2-hydroxy-2-(4-methoxyphenyl)ethyl]sulfanyl}-1-[(carboxymethyl)-C-hydroxycarbonimidoyl]ethyl)-C-hydroxycarbonimidoyl]butanoic acid (predicted data)
ethyl (2Z)-2-hydroxy-3-(4-methoxyphenyl)prop-2-enoate = 2-amino-4-({1-[(carboxymethyl)-C-hydroxycarbonimidoyl]-2-{[3-ethoxy-2-hydroxy-1-(4-methoxyphenyl)-3-oxopropyl]sulfanyl}ethyl}-C-hydroxycarbonimidoyl)butanoic acid (predicted data)
ethyl 3-(4-methoxyphenyl)oxirane-2-carboxylate = 2-amino-4-({1-[(carboxymethyl)-C-hydroxycarbonimidoyl]-2-{[1-ethoxy-3-hydroxy-3-(4-methoxyphenyl)-1-oxopropan-2-yl]sulfanyl}ethyl}-C-hydroxycarbonimidoyl)butanoic acid (predicted data)
2,3-dimethyloxirane-2-carboxylic acid = 2-amino-4-({2-[(1-carboxy-1-hydroxy-1-methylpropan-2-yl)sulfanyl]-1-[(carboxymethyl)-C-hydroxycarbonimidoyl]ethyl}-C-hydroxycarbonimidoyl)butanoic acid (predicted data)
2-[(3,3-dimethyloxiran-2-yl)methyl]benzene-1,3,5-triol = 2-amino-4-({1-[(carboxymethyl)-C-hydroxycarbonimidoyl]-2-{[3-hydroxy-3-methyl-1-(2,4,6-trihydroxyphenyl)butan-2-yl]sulfanyl}ethyl}-C-hydroxycarbonimidoyl)butanoic acid (predicted data)
2-[(3,3-dimethyloxiran-2-yl)methyl]benzene-1,3,5-triol = 2-amino-4-({1-[(carboxymethyl)-C-hydroxycarbonimidoyl]-2-{[3-hydroxy-2-methyl-4-(2,4,6-trihydroxyphenyl)butan-2-yl]sulfanyl}ethyl}-C-hydroxycarbonimidoyl)butanoic acid (predicted data)
(R)-Meranzin = 2-amino-4-({1-[(carboxymethyl)-C-hydroxycarbonimidoyl]-2-{[3-hydroxy-4-(7-methoxy-2-oxo-2H-chromen-8-yl)-2-methylbutan-2-yl]sulfanyl}ethyl}-C-hydroxycarbonimidoyl)butanoic acid (predicted data)

Associated metabolites:
Glutathione (PMID 17465221, 17517071); Sulfate; Water; Hydrochloric acid; alpha-Tocopherol (PMID 17029404); Chlorambucil (PMID 18511072, 14527828); Clomipramine (PMID 11899840, 15094841, 10592235); Glycerol (PMID 17139284, 17016423); Naphthalene epoxide; (1R)-Hydroxy-(2R)-glutathionyl-1,2-dihydronaphthalene; (1S,2R)-Naphthalene 1,2-oxide; (1R)-Glutathionyl-(2R)-hydroxy-1,2-dihydronaphthalene; (1S)-Hydroxy-(2S)-glutathionyl-1,2-dihydronaphthalene; 1-Nitronaphthalene-7,8-oxide; 1-Nitro-7-hydroxy-8-glutathionyl-7,8-dihydronaphthalene; 1-Nitro-7-glutathionyl-8-hydroxy-7,8-dihydronaphthalene; 1-Nitronaphthalene-5,6-oxide; 1-Nitro-5-hydroxy-6-glutathionyl-5,6-dihydronaphthalene; 1-Nitro-5-glutathionyl-6-hydroxy-5,6-dihydronaphthalene; Bromobenzene-3,4-oxide; 3,4-Dihydro-3-hydroxy-4-S-glutathionyl bromobenzene; Bromobenzene-2,3-oxide; 2,3-Dihydro-2-S-glutathionyl-3-hydroxy bromobenzene; Benzo[a]pyrene-4,5-oxide; 4,5-Dihydro-4-hydroxy-5-S-glutathionyl-benzo[a]pyrene; Benzo[a]pyrene-7,8-diol; 7,8-Dihydro-7-hydroxy-8-S-glutathionyl-benzo[a]pyrene; 2,2-Dichloroacetaldehyde; S-(2,2-Dichloro-1-hydroxy)ethyl glutathione; 1,1-Dichloroethylene epoxide; 2-(S-Glutathionyl)acetyl chloride; Chloroacetyl chloride; S-(2-Chloroacetyl)glutathione; 2-(S-Glutathionyl)acetyl glutathione; Trichloroethylene; S-(1,2-Dichlorovinyl)glutathione; 1,2-Dibromoethane; Hydrogen Ion; Glutathione episulfonium ion; Bromide; 2-Bromoacetaldehyde; S-(Formylmethyl)glutathione; Aldophosphamide; 4-Glutathionyl cyclophosphamide; 2,3-Epoxyaflatoxin B1; Aflatoxin B1exo-8,9-epoxide-GSH; (R)-Oxypeucedanin; (R)-Meranzin; p-Coumaraldehyde

Pathways:
Acetaminophen Metabolism Pathway (SMP00640); Chemical carcinogenesis - DNA adducts (map05204); Drug metabolism - cytochrome P450 (map00982); Glutathione metabolism (map00480); Metabolism of xenobiotics by cytochrome P450 (map00980); Prostate cancer (map05215)

Gene Ontology:
Biological process: xenobiotic metabolic process; cellular response to lipopolysaccharide; negative regulation of apoptotic process; negative regulation of fibroblast proliferation; glutathione metabolic process; negative regulation of JUN kinase activity; negative regulation of ERK1 and ERK2 cascade; central nervous system development; common myeloid progenitor cell proliferation; negative regulation of acute inflammatory response; negative regulation of I-kappaB kinase/NF-kappaB cascade; negative regulation of interleukin-1 beta production; negative regulation of leukocyte proliferation; negative regulation of monocyte chemotactic protein-1 production; negative regulation of necrotic cell death; negative regulation of nitric-oxide synthase biosynthetic process; negative regulation of stress-activated MAPK cascade; negative regulation of tumor necrosis factor production; negative regulation of tumor necrosis factor-mediated signaling pathway; nitric oxide storage; positive regulation of superoxide anion generation; response to reactive oxygen species
Cellular component: nucleus; TRAF2-GSTP1 complex; cytosol; mitochondrion
Function: transferase activity; transferase activity, transferring alkyl or aryl (other than methyl) groups; glutathione transferase activity; catalytic activity
Molecular function: S-nitrosoglutathione binding; nitric oxide binding; kinase regulator activity; JUN kinase binding; dinitrosyl-iron complex binding; glutathione transferase activity
Process: metabolic process

References:
PMID 15489334, PMID 19608861, PMID 12665801, PMID 19534553, PMID 9150948, PMID 3979555, PMID 3864155, PMID 3664469, PMID 3196325, PMID 2542132, PMID 2466554, PMID 9092542, PMID 3395118, PMID 2327795, PMID 1522586, PMID 9012673, PMID 9245401, PMID 9398518, PMID 9351803, PMID 10441116, PMID 9485454, PMID 8433974